EC 3.5.1.39: alkylamidase

Class: Hydrolases (EC 3.-.-.-) > Acting on carbon-nitrogen bonds, other than peptide bonds (EC 3.5.-.-) > In linear amides (EC 3.5.1.-)
Reaction catalysed:
- N-methylhexanamide + H2O = hexanoate + methylamine
Rhea reactions: N-methylhexanamide + H2O = hexanoate + methylamine (RHEA:20081)
Comments:
- The enzyme hydrolyzes N-monosubstituted and N,N-disubstituted amides, and there is some activity toward primary amides.
- It has little or no activity toward short-chain substrates.
